# 2-Undecanone
KEGG compound C01875
Also called: Undecan-2-one; Methyl nonyl ketone; 2-Hendecanone

Properties:
Formula: C11H22O
Exact mass: 170.1671
Mol weight: 170.29

Reactions:
3-Oxododecanoic acid <=> 2-Undecanone + CO2 (R03747, EC 4.1.1.56)

Classification:
Lipids > FA  Fatty acyls > FA12 Oxygenated hydrocarbons

Cross-references:
CAS: 112-12-9
PubChem: 4989
LIPIDMAPS: LMFA12000002
KNApSAcK: C00030758
PDB-CCD: UOC[PDBj]
NIKKAJI: J5.119E
